4,4'-Diisothiocyanostilbene-2,2'-Disulfonic Acid
Canis lupus familiaris, Comparative Toxicogenomics Database, MeSH D017878

Effects on cell and tissue processes:
- 4,4'-Diisothiocyanostilbene-2,2'-Disulfonic Acid results in decreased evoked excitatory postsynaptic potential, in Mesenteric Veins, Muscle, Smooth, Vascular (PMID 15958164)
- [4,4'-Diisothiocyanostilbene-2,2'-Disulfonic Acid results in decreased regulation of vascular associated smooth muscle cell membrane depolarization] which results in decreased positive regulation of membrane depolarization, in Mesenteric Veins, Muscle, Smooth, Vascular (PMID 15958164)
- 4,4'-Diisothiocyanostilbene-2,2'-Disulfonic Acid results in decreased regulation of vascular associated smooth muscle cell membrane depolarization, in Mesenteric Veins, Muscle, Smooth, Vascular (PMID 15958164)
